Pathway figure: MYC autorepression and general cellular gene repression by histone modification
Paper: MYC Association with Cancer Risk and a New Model of MYC-Mediated Repression. Michael D. Cole. Cold Spring Harb Perspect Med. 2014 Jul;4(7):a014316. PMC4066640, F5
Automatic matches of the figure's words to Homo sapiens gene names (unchecked): PTEN, EZH2, MYC

Caption: Model for MYC autorepression and general cellular gene repression by histone modification. In normal cells (left), MYC levels are low and EZH2 histone methyltransferase activity is suppressed by AKT phosphorylation. In cells with high MYC (center), the PTEN tumor suppressor is transcriptionally activated by MYC, leading to suppression of the PI3 kinase pathway and activation of EZH2 activity. Higher levels of EZH2 promote increased H3K27 methylation, which is necessary and sufficient to mediate MYC autorepression and cellular gene repression. In cancer cells, which genetically lose the PTEN tumor suppression (right) or which might have mutations in the PI3 kinase pathway, high levels of AKT activity continually suppress EZH2 activity and the accumulation of H3K27me3, preventing MYC autoregulation. (Figure based on data from ).
